Data on one enzyme class from the literature (BRENDA) (part 2 of 7)
Reaction: release of any N-terminal amino acid, including proline, that is linked to proline, even from a dipeptide or tripeptide

Substrates and products (continued):
- FPHFD + H2O -> L-Phe + PHFD (a hemoglobin peptide); Plasmodium falciparum [Drinkwater 2016]
- Glu-Pro-p-nitroanilide + H2O -> Glu + Pro-p-nitroanilide; Escherichia coli [Yoshimoto 1988b]
- Gly-Pro + H2O -> Gly + Pro; Neisseria gonorrhoeae, Escherichia coli, Escherichia coli B / ATCC 11303 [Chen 1980, Yaron 1968]
- Gly-Pro-2-naphthylamide + H2O -> Gly + Pro-2-naphthylamide; Escherichia coli [Yoshimoto 1988a, Yoshimoto 1988b]
- Gly-Pro-4-methylcoumarin 7-amide + H2O -> Gly + Pro-4-methylcoumarin 7-amide; Escherichia coli, Sus scrofa [Yoshimoto 1988a, Hooper 1990]
- Gly-Pro-4-nitroanilide + H2O -> Gly + Pro-4-nitroanilide; Streptomyces lavendulae, Streptococcus thermophilus, Streptococcus thermophilus ACA-DC 0022, Streptococcus thermophilus ACA DC 0022 [Nandan 2014, Giannoglou 2018]
- Gly-Pro-7-amido-4-carbamoylmethylcoumarin + H2O -> Gly + Pro-7-amido-4-carbamoylmethylcoumarin; Plasmodium falciparum [Drinkwater 2016]
- Gly-Pro-Ala + H2O -> Gly + Pro-Ala; Neisseria gonorrhoeae, Rattus norvegicus [Chen 1980, Harada 1989]
- Gly-Pro-Arg-Pro + H2O -> ?; Lactococcus lactis [Mc Donnell 1997]
- Gly-Pro-Gly-Gly + H2O -> ?; Lactococcus lactis, Escherichia coli, Escherichia coli B / ATCC 11303 [Mc Donnell 1997, Yaron 1968]
- Gly-Pro-Gly-Gly + H2O -> Gly + Pro-Gly-Gly; Neisseria gonorrhoeae [Chen 1980]
- Gly-Pro-hydroxyPro + H2O -> Gly + Pro-hydroxyPro; Sus scrofa [Cottrell 2000b]
- Gly-Pro-Hyp + H2O -> Gly + Pro-Hyp; Neisseria gonorrhoeae, Rattus norvegicus, Sus scrofa, Bos taurus, Synechocystis sp. PCC 6803 [Chen 1980, Harada 1989, Orawski 1995, Lloyd 1996, Orawski 1987, Matsumoto 1995, Baik 2018]
- Gly-Pro-p-nitroanilide + H2O -> Gly + Pro-p-nitroanilide; Escherichia coli [Yoshimoto 1988a]
- Gly-Pro-Pro-p-nitroanilide + H2O -> Gly + Pro-Pro-p-nitroanilide; Rattus norvegicus [Lasch 1988]
- His-Pro-p-nitroanilide + H2O -> His + Pro-p-nitroanilide; Escherichia coli [Yoshimoto 1988b]
- K(Dnp)PPGFSPK(Abz)NH2 + H2O -> ?; Homo sapiens [Molinaro 2005]
- K(Dnp)PPGK(Abz)NH2 + H2O -> ?; Homo sapiens [Molinaro 2005]
- K(Dnp)PPK(Abz)NH2 + H2O -> ?; Homo sapiens [Molinaro 2005]
- KHEYLRF-amide + H2O -> ?; Panagrellus redivivus [Masler 2008]
- KNEFIRF-amide + H2O -> ?; Panagrellus redivivus [Masler 2008]
- KPNFLRF-amide + H2O -> ?; Panagrellus redivivus [Masler 2008]
- KPSFVRF-amide + H2O -> ?; Panagrellus redivivus [Masler 2008]
- KPSFVRFamide + H2O -> Lys + PSFVRFamide (a neuropeptide); Caenorhabditis elegans [Laurent 2001]
- L-Ala-L-Pro-4-nitroanilide + H2O -> L-Ala + L-Pro-4-nitroanilide (best substrate); Streptomyces lividans, Streptomyces murinus, Streptomyces murinus TH-4 [Arima 2008]
- L-Ala-L-Pro-L-Ala + H2O -> L-Ala + L-Pro-L-Ala; Escherichia coli [Graham 2006, Zheng 2005]
- L-Ala-L-Pro-L-Ala -> L-Ala + L-Pro-L-Ala; Escherichia coli [Graham 2006]
- L-Ala-L-Pro-L-Ala-2-naphthylamide + H2O -> L-Ala-L-Pro-L-Ala + 2-naphthylamine; Plasmodium falciparum [Dalal 2007]
- L-Ala-L-Pro-p-nitroanilide + H2O -> L-Ala-L-Pro + p-nitroaniline; Streptomyces murinus [Hatanaka 2008]
- L-Ala-Pro-7-amido-4-carbamoylmethylcoumarin + H2O -> L-Ala + Pro-7-amido-4-carbamoylmethylcoumarin; Plasmodium falciparum [Drinkwater 2016]
- L-Arg-L-Pro-L-Pro + H2O -> L-Arg + L-Pro-L-Pro; Homo sapiens [Molinaro 2005, Li 2008]
- L-Arg-L-Pro-L-Pro-Gly + H2O -> L-Arg + L-Pro-L-Pro-Gly; Rattus norvegicus [Orawski 1995]
- L-Arg-Pro-7-amido-4-carbamoylmethylcoumarin + H2O -> L-Arg + Pro-7-amido-4-carbamoylmethylcoumarin; Plasmodium falciparum [Drinkwater 2016]
- L-Asn-L-Pro-L-Thr-L-Asn-L-Leu-L-His + H2O -> L-Asn + L-Pro-L-Thr-L-Asn-L-Leu-L-His; Escherichia coli [Zheng 2005]
- L-Asn-Pro-7-amido-4-carbamoylmethylcoumarin + H2O -> L-ASn + Pro-7-amido-4-carbamoylmethylcoumarin; Plasmodium falciparum [Drinkwater 2016]
- L-Asp-Pro-7-amido-4-carbamoylmethylcoumarin + H2O -> L-Asp + Pro-7-amido-4-carbamoylmethylcoumarin (low activity); Plasmodium falciparum [Drinkwater 2016]
- L-Gln-Pro-7-amido-4-carbamoylmethylcoumarin + H2O -> L-Gln + Pro-7-amido-4-carbamoylmethylcoumarin; Plasmodium falciparum [Drinkwater 2016]
- L-Glu-Pro-7-amido-4-carbamoylmethylcoumarin + H2O -> L-Glu + Pro-7-amido-4-carbamoylmethylcoumarin; Plasmodium falciparum [Drinkwater 2016]
- L-His-Pro-7-amido-4-carbamoylmethylcoumarin + H2O -> L-His + Pro-7-amido-4-carbamoylmethylcoumarin; Plasmodium falciparum [Drinkwater 2016]
- L-Ile-L-Pro-L-Pro + H2O -> L-Ile + L-Pro-L-Pro; Lactococcus lactis subsp. lactis [Stressler 2012]
- L-Ile-Pro-7-amido-4-carbamoylmethylcoumarin + H2O -> L-Ile + Pro-7-amido-4-carbamoylmethylcoumarin; Plasmodium falciparum [Drinkwater 2016]
- L-Leu 7-amido-4-carbamoylmethylcoumarin + H2O -> L-Leu + Pro-7-amido-4-carbamoylmethylcoumarin; Plasmodium falciparum [Drinkwater 2016]
- L-Leu-L-Pro-L-Pro + H2O -> L-Leu + L-Pro-L-Pro; Lactococcus lactis subsp. lactis [Stressler 2012]
- L-Lys-Pro-7-amido-4-carbamoylmethylcoumarin + H2O -> L-Lys + Pro-7-amido-4-carbamoylmethylcoumarin; Plasmodium falciparum [Drinkwater 2016]
- L-Met-L-Ala-L-Ser + H2O -> L-Met + L-Ala-L-Ser; Escherichia coli [Zheng 2005]
- L-Met-L-Pro + H2O -> L-Met + L-Pro; Thermococcus onnurineus NA1, Streptomyces murinus, Streptomyces murinus TH-4 [Lee 2006, Arima 2008]
- L-Met-L-Pro-Gly + H2O -> L-Met + L-Pro-Gly; Escherichia coli, Streptomyces murinus, Streptomyces murinus TH-4 [Zheng 2005, Arima 2008]
- L-Met-L-Ser-Gly + H2O -> L-Met + L-Ser-Gly; Escherichia coli [Zheng 2005]
- L-Met-Pro-7-amido-4-carbamoylmethylcoumarin + H2O -> L-Met + Pro-7-amido-4-carbamoylmethylcoumarin; Plasmodium falciparum [Drinkwater 2016]
- L-Nle-Pro-7-amido-4-carbamoylmethylcoumarin + H2O -> L-Nle + Pro-7-amido-4-carbamoylmethylcoumarin; Plasmodium falciparum [Drinkwater 2016]
- L-Phe-L-Pro-Gly + H2O -> L-Phe + L-Pro-Gly; Streptomyces murinus, Streptomyces murinus TH-4 [Arima 2008]
- L-Phe-L-Pro-L-Ala + H2O -> L-Phe + L-Pro-L-Ala; Streptomyces murinus, Streptomyces murinus TH-4 [Arima 2008]
- L-Phe-Pro-7-amido-4-carbamoylmethylcoumarin + H2O -> L-Phe + Pro-7-amido-4-carbamoylmethylcoumarin; Plasmodium falciparum [Drinkwater 2016]
- L-Pro-Pro-7-amido-4-carbamoylmethylcoumarin + H2O -> L-Pro + Pro-7-amido-4-carbamoylmethylcoumarin; Plasmodium falciparum [Drinkwater 2016]
- L-prolyl-peptide + H2O -> L-proline + peptide (X-prolyl aminopeptidase catalyzes the removal of a penultimate prolyl residue from the N-termini of peptides); Homo sapiens [Li 2008]
- L-Ser-Pro-7-amido-4-carbamoylmethylcoumarin + H2O -> L-Ser + Pro-7-amido-4-carbamoylmethylcoumarin; Plasmodium falciparum [Drinkwater 2016]
- L-Thr-Pro-7-amido-4-carbamoylmethylcoumarin + H2O -> L-Thr + Pro-7-amido-4-carbamoylmethylcoumarin; Plasmodium falciparum [Drinkwater 2016]
- L-Trp-Pro-7-amido-4-carbamoylmethylcoumarin + H2O -> L-Trp + Pro-7-amido-4-carbamoylmethylcoumarin (best substrate); Plasmodium falciparum [Drinkwater 2016]
- L-Tyr-L-Pro-L-Phe-NH2 + H2O -> L-Tyr + L-Pro-L-Phe-NH2; Rattus norvegicus [Harbeck 1991]
- L-Tyr-Pro-7-amido-4-carbamoylmethylcoumarin + H2O -> L-Tyr + Pro-7-amido-4-carbamoylmethylcoumarin; Plasmodium falciparum [Drinkwater 2016]
- L-Val-L-Pro-L-Leu + H2O -> L-Val + L-Pro-L-Leu; Escherichia coli [Graham 2008]
- L-Val-L-Pro-L-Pro + H2O -> L-Val + L-Pro-L-Pro; Lactococcus lactis subsp. lactis [Stressler 2012]
- L-Val-Pro-7-amido-4-carbamoylmethylcoumarin + H2O -> L-Val + Pro-7-amido-4-carbamoylmethylcoumarin; Plasmodium falciparum [Drinkwater 2016]
- LemTRP-1 + H2O -> Ala + PSGFLGVRamide (i.e. APSGFLGVRamide); Caenorhabditis elegans [Laurent 2001]
- Leu-4-nitroanilide + H2O -> Leu + 4-nitroaniline; Saccharomyces cerevisiae [Achstetter 1983]
- Leu-Ala-Pro + H2O -> Leu + Ala-Pro; Lactococcus lactis [Mc Donnell 1997]
- Leu-Pro + H2O -> Leu + Pro; Neisseria gonorrhoeae, Escherichia coli [Chen 1980, Yoshimoto 1988b]
- Leu-Pro-Gly-Gly + H2O -> Leu + Pro-Gly-Gly; Neisseria gonorrhoeae [Chen 1980]
- Leu-Pro-Pro + H2O -> Leu + Pro-Pro; Lactococcus lactis [Mc Donnell 1997]
- leucine rich repeat containing 50 + H2O -> ? (ciliary proteome is screened for proteins with a proline in the second position: 3 candidate substrates centrosomal protein 290 kDa/NPHP6 (CEP290/NPHP6), Alstrom syndrome 1 (ALMS1), and leucine rich repeat containing 50 (LRRC50), known to cause cystic renal disease are shown to be cleaved by ecAPP); Escherichia coli [OToole 2010]
- Lys(epsilon-dinitrophenol)-Pro-Pro-NH-CH3-CH2-NH-2-aminobenzoyl + H2O -> Lys(epsilon-dinitrophenol) + Pro-Pro-NH-CH3-CH2-NH-2-aminobenzoyl; Homo sapiens, Rattus norvegicus [Holtzman 1987]
- Lys-Pro-Arg + H2O -> Lys + Pro-Arg; Lactococcus lactis [Mc Donnell 1997]
- Lys-Pro-p-nitroanilide + H2O -> Lys + Pro-p-nitroanilide; Escherichia coli [Yoshimoto 1988b]
- Met-Ala-Ala + H2O -> Met + Ala-Ala; Escherichia coli, Deinococcus radiodurans, Mycobacterium tuberculosis, Deinococcus radiodurans R1, Deinococcus radiodurans DSM 20539, Deinococcus radiodurans VKM B-1422, Mycobacterium tuberculosis H37Rv, Mycobacterium tuberculosis ATCC 25618, Deinococcus radiodurans NCIMB 9279, Deinococcus radiodurans JCM 16871, Deinococcus radiodurans LMG 4051, Deinococcus radiodurans ATCC 13939, Deinococcus radiodurans NBRC 15346 [Are 2018]
- Met-Pro + H2O -> Met + Pro; Neisseria gonorrhoeae, Escherichia coli, Deinococcus radiodurans, Mycobacterium tuberculosis, Deinococcus radiodurans R1, Deinococcus radiodurans DSM 20539, Deinococcus radiodurans VKM B-1422, Mycobacterium tuberculosis H37Rv, Mycobacterium tuberculosis ATCC 25618, Deinococcus radiodurans NCIMB 9279, Deinococcus radiodurans JCM 16871, Deinococcus radiodurans LMG 4051, Deinococcus radiodurans ATCC 13939, Deinococcus radiodurans NBRC 15346 [Chen 1980, Yoshimoto 1988b, Are 2018]
- Met-Pro-Ala + H2O -> Met + Pro-Ala; Saccharomyces cerevisiae, Saccharomyces cerevisiae ATCC 204508, Escherichia coli, Deinococcus radiodurans, Mycobacterium tuberculosis, Deinococcus radiodurans R1, Deinococcus radiodurans DSM 20539, Deinococcus radiodurans VKM B-1422, Mycobacterium tuberculosis H37Rv, Mycobacterium tuberculosis ATCC 25618, Deinococcus radiodurans NCIMB 9279, Deinococcus radiodurans JCM 16871, Deinococcus radiodurans LMG 4051, Deinococcus radiodurans ATCC 13939, Deinococcus radiodurans NBRC 15346 [Singh 2019, Are 2018]
- N6-(2-aminobenzoyl)-L-Lys-L-Pro-L-Pro-4-nitroanilide + H2O -> N6-(2-aminobenzoyl)-L-Lys + Pro-Pro-4-nitroanilide; Synechocystis sp. PCC 6803 [Baik 2018]
- Nalpha-(2-aminobenzoyl)-Lys-Pro-Pro 4-nitroanilide + H2O -> Nalpha-(2-aminobenzoyl)-Lys + Pro-Pro-4-nitroanilide; Solanum lycopersicum [Hauser 2001]
- Nepsilon-(2-aminobenzoyl)-Lys-Pro-Pro-4-nitroanilide + H2O -> ?; Plasmodium falciparum [Ragheb 2009]
- neuropeptide Y + H2O -> Tyr + ? (product: cleavage of the Try1-Pro2 bond); Rattus norvegicus [Orawski 1995]
- papain + H2O -> ? (reduced and carboxymethylated, with the N-terminal sequence Ile-Pro-Glu-Tyr-Val); Escherichia coli [Yaron 1968]
- Phe-Pro + H2O -> Phe + Pro; Neisseria gonorrhoeae, Escherichia coli, Aspergillus oryzae, Aspergillus oryzae RIB 40, Aspergillus oryzae ATCC 42149 [Chen 1980, Yoshimoto 1988b, Matsushita-Morita 2017]
- PPGFSPFR + H2O -> Pro + PGFSPFR (low activity); Solanum lycopersicum [Hauser 2001]
- Pro-Pro + H2O -> Pro; Neisseria gonorrhoeae, Escherichia coli, Escherichia coli B / ATCC 11303 [Chen 1980, Yaron 1970, Yaron 1968]
- Pro-Pro-Ala + H2O -> ?; Escherichia coli, Escherichia coli B / ATCC 11303 [Yaron 1968]
- Pro-Pro-Gly-(Pro-Pro-Gly)4 + H2O -> ?; Escherichia coli [Yoshimoto 1988b]
- RNKFEFIRF-amide + H2O -> ?; Panagrellus redivivus [Masler 2008]
- RPPGFSPFR + H2O -> L-Arg + PPGFSPFR (i.e. bradykinin); Plasmodium falciparum [Drinkwater 2016]
- Ser-Pro + H2O -> Ser + Pro; Neisseria gonorrhoeae [Chen 1980]
- Ser-Pro-p-nitroanilide + H2O -> Ser + Pro-p-nitroanilide; Escherichia coli [Yoshimoto 1988b]
- Substance P + H2O -> ?; Sus scrofa [Lloyd 1996]
- substance P + H2O -> Arg + des-Arg-substance P; Homo sapiens [Cottrell 2000a]
- substance P + H2O -> Arg + des-Arg-substance P (i.e. RPKPQQFFGLM, hydrolysis of the N-terminal Arg1-Pro2 bond; product: i.e. PKPQQFFGLM); Drosophila melanogaster [Kulkarni 2002]
- substance P + H2O -> Arg + PKPQQFFGLM (i.e. RPKPQQFFGLM, hydrolysis of the N-terminal Arg1-Pro2 bond); Solanum lycopersicum [Hauser 2001]
- substance P + H2O -> L-Arg + PKPQQFFGLM; Homo sapiens [Cottrell 2000a]
- Tyr-Ala-Ala + H2O -> Tyr + Ala-Ala; Saccharomyces cerevisiae, Saccharomyces cerevisiae ATCC 204508 [Singh 2019]
- Tyr-Pro-Ala + H2O -> Tyr + Pro-Ala; Saccharomyces cerevisiae, Saccharomyces cerevisiae ATCC 204508 [Singh 2019]
- Tyr-Pro-Leu-Gly-NH2 + H2O -> ?; Rattus norvegicus [Harbeck 1991]
- Tyr-Pro-Phe + H2O -> ?; Lactococcus lactis [Mc Donnell 1997]
- Tyr-Pro-Phe-Pro + H2O -> ?; Lactococcus lactis [Mc Donnell 1997]
- Tyr-Pro-Phe-Pro-Gly + H2O -> ?; Lactococcus lactis, Rattus norvegicus [Mc Donnell 1997, Harbeck 1991]
- Tyr-Pro-Phe-Pro-Gly-Pro-Ile + H2O -> ?; Lactococcus lactis, Rattus norvegicus [Mc Donnell 1997, Harbeck 1991]
- Val-Pro + H2O -> Val + Pro; Neisseria gonorrhoeae, Escherichia coli, Escherichia coli B / ATCC 11303 [Chen 1980, Yoshimoto 1988b, Yaron 1968]
- YPWTQ + H2O -> L-Tyr + PWTQ (a hemoglobin peptide); Plasmodium falciparum [Drinkwater 2016]

Metals and ions:
- XPNPEP1 is a metallopeptidase; Homo sapiens [Drendel 2017]
- XPNPEP2 is a metallopeptidase; Homo sapiens [Drendel 2017]
- a metalloprotease; Homo sapiens [Chang 2018]
- activity of rTgAPP is enhanced by the addition of divalent cations; Toxoplasma gondii [Yang 2016]
- metalloenzyme, enzyme which is free of metals due to EDTA-treatment cannot be reactivated by addition of Co2+, Zn2+, or Mn2+; Caenorhabditis elegans [Laurent 2001]
- metalloprotease; Drosophila melanogaster [Kulkarni 2002]
- not activating: Mg2+, Zn2+, Na+, Ca2+; Escherichia coli [Graham 2005]
- rXpmA is a metalloprotease; Aspergillus oryzae [Matsushita-Morita 2017]
- structure modeling reveals that residues Thr273 and Thr383 do not directly interact with metal ions but may be important for their retention in the protein active site; Synechocystis sp. PCC 6803 [Baik 2018]
- the active site contains a dinuclear metal binding site, the enzyme contains 12 metal atoms per molecule, 2 of which are Mn2+ ions; Escherichia coli [Graham 2003]
- the active site of each subunit of puified recombinant TVMP50 contains two metals Ca2+ and Ni2+. The Ni2+ is likely also dragged from the IMAC resin purification. Additional Ca2+ atoms are detected bound in the structure, one on the N-terminal and two on the C-terminal domain. The conserved residues responsible for direct interaction with metallic ions are Glu407, Glu364, Asp232, Asp243, His328, and His335; Trichomonas vaginalis [Arreola 2018]
- the enzyme activity is dependent on metal ions and influenced by different metal ions. This enzyme's pita-bread fold is commonly found in N-terminal amido-, imido-, and amidino-scissile bond-cleaving enzymes, and serves as a structural basis for the metal-dependent catalysis. Addition of Mn2+ significantly restores the Pa-PepP activity of the apoenzyme, while the limited enhancement of activity is observed upon addition of Ca2+ or Mg2+; Pseudomonas aeruginosa [Peng 2017]
- Ca2+ (0.5-1.0 mM, slight activation); Cavia porcellus [Ryan 1992]
- Ca2+ (activates slightly); Pseudomonas aeruginosa [Peng 2017]
- Ca2+ (activates the enzyme at concentrations of 0.01-0.1 mM with substrate substance P, inhibits above 1 mM); Drosophila melanogaster [Kulkarni 2002]
- Ca2+ (enzyme bound); Trichomonas vaginalis [Arreola 2018]
- Ca2+ (slight activation at 10 mM); Aspergillus oryzae [Matsushita-Morita 2017]
- Ca2+ (stimulation of enzyme activity at 0.4 mM, inhibition at 4 mM); Solanum lycopersicum [Hauser 2001]
- Cd2+ (activates); Neisseria gonorrhoeae [Chen 1980]
- Co2+ (0.03 mM, activates); Cavia porcellus [Ryan 1992]
- Co2+ (10 mM, moderate inhibitory effect); Lactococcus lactis subsp. lactis [Stressler 2012]
- Co2+ (activates); Escherichia coli [Yaron 1970]
- Co2+ (activates the enzyme at concentrations of 0.01-0.1 mM with substrate substance P, inhibits above 1 mM); Drosophila melanogaster [Kulkarni 2002]
- Co2+ (enhances activity); Streptomyces lavendulae [Nandan 2014]
- Co2+ (in a metal:protein ratio of 0.11:1, slightly activates the enzyme at 0.01-0.1 mM, 2.8fold activation at 1 mM in presence of 1 mM glutathione); Homo sapiens [Cottrell 2000a]
- Co2+ (metal ion required, Co2+ is the best activator); Neisseria gonorrhoeae [Chen 1980]
- Co2+ (or Mn2+, Zn2+, required. Maximal activity at 3 mM); Thermococcus onnurineus NA1 [Lee 2006]
- Co2+ (required); Escherichia coli [Zheng 2005]
- Co2+ (stimulates); Lactococcus lactis, Sus scrofa [Mc Donnell 1997, Hooper 1990]
- Co2+ (stimulation of enzyme activity at 0.4 mM, inhibition at 4 mM); Solanum lycopersicum [Hauser 2001]
- Co2+ (stimulatory at 0.01 mM, inhibitory above 0.1 mM); Caenorhabditis elegans [Laurent 2001]
- Co2+ (strong activation at 0.01-1.0 mM, inhibitory at 10 mM); Aspergillus oryzae [Matsushita-Morita 2017]
- Cu2+ (0.1 mM, moderate inhibitory effect); Lactococcus lactis subsp. lactis [Stressler 2012]
- Cu2+ (10 mM, strong inhibitory effect); Lactococcus lactis subsp. lactis [Stressler 2012]
- Cu2+ (enhances activity); Streptomyces lavendulae [Nandan 2014]
- Fe2+ (in a metal:protein ratio of 0.07:1); Homo sapiens [Cottrell 2000a]
- Fe2+ (slight activation at 0.05 mM, complete inhibition at 1 mM); Aspergillus oryzae [Matsushita-Morita 2017]
- Mg2+ (1 mM, activates); Cavia porcellus [Ryan 1992]
- Mg2+ (activates); Aspergillus oryzae [Matsushita-Morita 2017]
- Mg2+ (activates slightly); Pseudomonas aeruginosa [Peng 2017]
- Mg2+ (activates the enzyme at concentrations of 0.01-0.1 mM with substrate substance P, inhibits above 1 mM); Drosophila melanogaster [Kulkarni 2002]
- Mg2+ (enhances activity); Streptomyces lavendulae [Nandan 2014]
- Mg2+ (stimulation of the enzyme); Solanum lycopersicum [Hauser 2001]
- Mn2+ (0.005 mM, 3fold activation); Escherichia coli [Yoshimoto 1988b]
- Mn2+ (0.05 mM, 3-4fold activatiion); Escherichia coli [Yoshimoto 1988a]
- Mn2+ (0.25-1 mM activates); Cavia porcellus [Ryan 1992]
- Mn2+ (0.3-0.4 mM, 4fold stimulation with Gly-Pro-Hyp as substrate); Rattus norvegicus [Orawski 1995]
- Mn2+ (1 mM, 6.8fold stimulates); Lactococcus lactis [Mc Donnell 1997]
- Mn2+ (2 ions per enzyme molecule, ligand binding structure determination); Escherichia coli [Graham 2003]
- Mn2+ (2 mol of Mn2+ ions per mol of enzyme); Escherichia coli [Graham 2006]
- Mn2+ (4-10 mM, activates hydrolysis of Gly-Pro-Hyp, beta-casomorphin or substance P); Sus scrofa [Lloyd 1996]
- Mn2+ (8fold increase); Lactococcus lactis subsp. lactis [Stressler 2012]
- Mn2+ (activates); Neisseria gonorrhoeae [Chen 1980]
- Mn2+ (activates 5fold at 0.01 mM, 2.5fold at 5 mM. The active site of PepP is involved in the binding of two Mn2+ ions); Synechocystis sp. PCC 6803 [Baik 2018]
- Mn2+ (activates at up to 5 mM, a trimetal manganese cluster is observed at the active site involving residues Asp260, Asp271, Glu384, Glu408, and His354, elucidating the binding structure and mechanism of inhibition by metal ions. Inhibitory at 8-15 mM. There is a Mn2+ ion concentration-dependent activity regulation pattern); Pseudomonas aeruginosa [Peng 2017]
- Mn2+ (activates the enzyme at concentrations of 0.01-0.1 mM with substrate substance P, inhibits above 1 mM with substrates substance P and bradykinin); Drosophila melanogaster [Kulkarni 2002]
- Mn2+ (activates, required, Km values for Mn2+ are 0.0022 mM for the wild-type enzyme, 0.004 mM for mutant Y527F, and 0.0018 mM for mutant R535A. Kinetic analysis of MnCl2 activation of wild-type, Y527F and R535A hcAMPPs); Homo sapiens [Chang 2018]
- Mn2+ (activates, sharp optimum at 0.37 mM); Escherichia coli [Yaron 1970, Yaron 1968]
- Mn2+ (enhances activity, atomic absorption studies reveal the presence of Mn2+ in the protein as a co-factor); Streptomyces lavendulae [Nandan 2014]
- Mn2+ (in a metal:protein ratio of 1:1, activates the enzyme 2.80fold at 0.1 mM with substrate substance P, maximal at 0.3 mM, 4.6fold activation at 1 mM in presence of 1 mM glutathione); Homo sapiens [Cottrell 2000a]
- Mn2+ (may substitute for Co2+); Escherichia coli [Zheng 2005]
- Mn2+ (or Co2+, Zn2+, required. Maximal activity at 20 mM); Thermococcus onnurineus NA1 [Lee 2006]
- Mn2+ (required); Escherichia coli, Plasmodium falciparum, Deinococcus radiodurans, Mycobacterium tuberculosis [Graham 2005, Ragheb 2009, Are 2018]
- Mn2+ (required for activity); Homo sapiens [Drendel 2017]
- Mn2+ (required, activates); Toxoplasma gondii [Yang 2016]
- Mn2+ (required, best metal ion, the enzyme activity increases 27.6 times of the control level at 1 mM Mn2+, strong activation at 0.01-50 mM); Aspergillus oryzae [Matsushita-Morita 2017]
- Mn2+ (required, maximal activity at 0.05 mM); Homo sapiens, Rattus norvegicus [Holtzman 1987]
- Mn2+ (stimulates, optimal activity at 4 mM); Sus scrofa [Hooper 1990]
- Mn2+ (stimulation of the enzyme, most effective at 4 mM); Solanum lycopersicum [Hauser 2001]
- Mn2+ (the active site is internally located at the junction of the three domains and shows a di-metal coordination consistent with the presence of two catalytic manganese ions); Plasmodium falciparum [Drinkwater 2016]
- Mn2+ (the activity of the enzyme depends critically on the presence of Mn2+. Reducing concentration of Mn2+ in reaction buffer from 1 mM to 0.006 mM reduces the activity of the enzyme by about 60%. Other divalent metal ions (Mg2+, Ca2+, Co2+, Ni2+ and Zn2+) fail to fully restore activity of the enzyme); Saccharomyces cerevisiae [Singh 2019]
- Mn2+ (the enzyme is double Mn2+-dependent for its activity); Homo sapiens [Li 2008]
- Mn2+ (using the QM/MM method it is shown that XPNPEP1 employs two divalent manganese atoms (Mn(II)-Mn(II)) in the active site. The possibility of a single Mn(II) atom or other combination of divalent metal ions: Ca(II), Fe(II), Mg(II) is excluded); Homo sapiens [Wu 2012]
- Mn2+ (wild-type and mutat R404A, binding of Mn2+ with a stoichiometry of 2 per monomer); Escherichia coli [Jao 2006]
- NaCl (activates the wild-type enzyme at 160 mM, inhibits the enzyme mutant R353A at 160 mM); Homo sapiens [Chang 2018]
- NaCl (increases the enzyme activity in the concentration range 0.5-3.0 M, suggesting that the enzyme is halophilic); Aspergillus oryzae [Matsushita-Morita 2017]
- Ni2+ (1 mM, 26% increase in activity); Lactococcus lactis [Mc Donnell 1997]
- Ni2+ (may substitute for Co2+); Escherichia coli [Zheng 2005]
- Sn2+ (10 mM, strong inhibitory effect); Lactococcus lactis subsp. lactis [Stressler 2012]
- Zn2+ (0.01 mM, moderate inhibitory effect); Lactococcus lactis subsp. lactis [Stressler 2012]
- Zn2+ (1 mM, 2fold increase in activity); Lactococcus lactis [Mc Donnell 1997]
- Zn2+ (10 mM, strong inhibitory effect); Lactococcus lactis subsp. lactis [Stressler 2012]
- Zn2+ (APP-1 is a dimer that uses dinuclear zinc at the active site); Caenorhabditis elegans [Iyer 2015]
- Zn2+ (activation); Streptomyces murinus [Arima 2008]
- Zn2+ (in a metal:protein ratio of 0.11:1); Homo sapiens [Cottrell 2000a]
- Zn2+ (mono-zinc-containing enzyme, lacks any of the typical metal binding motifs found in other zinc metalloproteases); Sus scrofa [Cottrell 2000b]
- Zn2+ (or Mn2+, Co2+, required. Maximal activity at 0.4 mM); Thermococcus onnurineus NA1 [Lee 2006]
- Zn2+ (required, di-metal center, one metal ion (ZnA) is penta-coordinated and exhibits distorted trigonal bipyramidal geometry, whereas the other (ZnB) is tetra-coordinated and exhibits a tetrahedral geometry. Metal ZnA is coordinated by O1 of cacodylate ion, Glu335 Oepsilon2, Glu321 Oepsilon2, His292 Nepsilon2, and Asp223 Odelta2. Metal ZnB is coordinated by O1 of cacodylate ion, Glu335 Oepsilon1, Asp212 Odelta1, and Asp223 Odelta1. Glu335 and Asp223 act as bidentate ligands and bind to both the metals); Escherichia coli [Are 2018]
- Zn2+ (required, di-metal center, one metal ion (ZnA) is penta-coordinated and exhibits distorted trigonal bipyramidal geometry, whereas the other (ZnB) is tetra-coordinated and exhibits a tetrahedral geometry. Metal ZnA of Dr-smAPP is coordinated by O3 of phosphate ion, His285 Nepsilon2, and Glu328 Oepsilon1 in the equatorial plane and Asp221 Odelta2 and Glu314 Oepsilon2 in the axial sites. Metal ZnB of Dr-smAPP is coordinated by O3 of phosphate ion, Asp210 Odelta1, Asp221 Odelta1, and Glu328 Oepsilon2. Glu328 and Asp221 act as bidentate ligands and bind to both the metals); Deinococcus radiodurans [Are 2018]

Enzyme: EC 3.4.11.9: Xaa-Pro aminopeptidase.

References:
[Chen 1980] Chen, K.C.S.; Buchanan, T.M. Hydrolases from Neisseria gonorrhoeae. The study of gonocosin, an aminopeptidase-P, a proline iminopeptidase, and an asparaginase (1980), J. Biol. Chem., 255, 1704-1710.
[Harada 1989] Harada, M.; Mogi, M.; Fukasawa, K.; Fukasawa, F.M. High-performance liquid chromatographic determination of aminopeptidase P activity in Fischer F344 rat serum and kidney (1989), J. Chromatogr., 493, 176-181.
[Yoshimoto 1988a] Yoshimoto, T.; Murayama, N.; Tsuru, D. A novel assay method for aminopeptidase P and partial purification of two types of the enzyme in Escherichia coli (1988), Agric. Biol. Chem., 52, 1957-1963.
[Yoshimoto 1988b] Yoshimoto, T.; Murayama, N.; Honda, T.; Tone, H.; Tsuru, D. Cloning and expression of aminopeptidase P gene from Escherichia coli HB101 and characterization of expressed enzyme (1988), J. Biochem., 104, 93-97.
[Lasch 1988] Lasch, J.; Koelsch, R.; Steinmetzer, T.; Neumann, U.; Demuth, H.U. Enzymic properties of intestinal aminopeptidase P: a new continuous assay (1988), FEBS Lett., 227, 171-174.
[Holtzman 1987] Holtzman, E.J.; Pillay, G.; Rosenthal, T.; Yaron, A. Aminopeptidase P activity in rat organs and human serum (1987), Anal. Biochem., 162, 476-481.
[Ryan 1992] Ryan, J.W.; Valido, F.; Berryer, P.; Chung, A.Y.K.; Ripka, J.E. Purification and characterization of guinea pig serum aminoacylproline hydrolase (aminopeptidase P) (1992), Biochim. Biophys. Acta, 1119, 140-147.
[Achstetter 1983] Achstetter, T.; Ehmann, C.; Wolf, D.H. Proteolysis in eucaryotic cells: aminopeptidases and dipeptidyl aminopeptidases of yeast revisited (1983), Arch. Biochem. Biophys., 226, 292-305.
[Mc Donnell 1997] Mc Donnell, M.; Fitzgerald, R.; Fhaolain, I.N.; Jennings, P.V.; O'Cuinn, G. Purification and characterization of aminopeptidase P from Lactococcus lactis subsp. cremoris (1997), J. Dairy Res., 64, 399-407.
[Yaron 1970] Yaron, A.; Berger, A. Aminopeptidase-P (1970), Methods Enzymol., 19, 521-534.
[Yaron 1968] Yaron, A.; Mlynar, D. Aminopeptidase-P (1968), Biochem. Biophys. Res. Commun., 32, 658-663.
[Orawski 1995] Orawski, A.T.; Simmons, W.H. Purification and properties of membrane-bound aminopeptidase P from rat lung (1995), Biochemistry, 34, 11227-11236.
[Hooper 1990] Hooper, N.M.; Hryszko, J.; Turner, A.J. Purification and characterization of pig kidney aminopeptidase P. A glycosyl-phosphatidylinositol-anchored ectoenzyme (1990), Biochem. J., 267, 509-515.
[Harbeck 1991] Harbeck, H.T.; Mentlein, R. Aminopeptidase P from rat brain. Purification and action on bioactive peptides (1991), Eur. J. Biochem., 198, 451-458.
[Lloyd 1996] Lloyd, G.S.; Hryszko, J.; Hooper, N.M.; Turner, A.J. Inhibition and metal ion activation of pig kidney aminopeptidase P. Dependence on nature of substrate (1996), Biochem. Pharmacol., 52, 229-236.
[Orawski 1987] Orawski, A.T.; Susz, J.P.; Simmons, W.H. Aminopeptidase P from bovine lung: solubilization, properties, and potential role in bradykinin degradation (1987), Mol. Cell. Biochem., 75, 123-132.
[Matsumoto 1995] Matsumoto, H.; Erickson, R.H.; Kim, Y.S. Localization and characterization of rat small intestinal aminopeptidase P and its role in prolyl peptide digestion (1995), J. Nutr. Biochem., 6, 104-110.
[Graham 2003] Graham, S.C.; Lee, M.; Freeman, H.C.; Guss, J.M. An orthorhombic form of Escherichia coli aminopeptidase P at 2.4 A resolution (2003), Acta Crystallogr. Sect. D, 59, 897-902.
[Cottrell 2000a] Cottrell, G.S.; Hooper, N.M.; Turner, A.J. Cloning, expression, and characterization of human cytosolic aminopeptidase P: a single manganese(II)-dependent enzyme (2000), Biochemistry, 39, 15121-15128.
[Cottrell 2000b] Cottrell, G.S.; Hyde, R.J.; Lim, J.; Parsons, M.R.; Hooper, N.M.; Turner, A.J. Identification of critical residues in the active site of porcine membrane-bound aminopeptidase P (2000), Biochemistry, 39, 15129-15135.
[Laurent 2001] Laurent, V.; Brooks, D.R.; Coates, D.; Isaac, R.E. Functional expression and characterization of the cytoplasmic aminopeptidase P of Caenorhabditis elegans (2001), Eur. J. Biochem., 268, 5430-5438.
[Kulkarni 2002] Kulkarni, G.V.; Deobagkar, D.D. A cytosolic form of aminopeptidase P from Drosophila melanogaster: molecular cloning and characterization (2002), J. Biochem., 131, 445-452.
[Hauser 2001] Hauser, F.; Strassner, J.; Schaller, A. Cloning, expression, and characterization of tomato (Lycopersicon esculentum) aminopeptidase P (2001), J. Biol. Chem., 276, 31732-31737.
[Lee 2006] Lee, H.S.; Kim, Y.J.; Bae, S.S.; Jeon, J.H.; Lim, J.K.; Jeong, B.C.; Kang, S.G.; Lee, J.H. Cloning, expression, and characterization of aminopeptidase P from the hyperthermophilic archaeon Thermococcus sp. strain NA1 (2006), Appl. Environ. Microbiol., 72, 1886-1890.
[Molinaro 2005] Molinaro, G.; Carmona, A.K.; Juliano, M.A.; Juliano, L.; Malitskaya, E.; Yessine, M.A.; Chagnon, M.; Lepage, Y.; Simmons, W.H.; Boileau, G.; Adam, A. Human recombinant membrane-bound aminopeptidase P: production of a soluble form and characterization using novel, internally quenched fluorescent substrates (2005), Biochem. J., 385, 389-397.
[Graham 2005] Graham, S.C.; Bond, C.S.; Freeman, H.C.; Guss, J.M. Structural and functional implications of metal ion selection in aminopeptidase P, a metalloprotease with a dinuclear metal center (2005), Biochemistry, 44, 13820-13836.
[Jao 2006] Jao, S.C.; Huang, L.F.; Hwang, S.M.; Li, W.S. Tyrosine 387 and arginine 404 are critical in the hydrolytic mechanism of Escherichia coli aminopeptidase P (2006), Biochemistry, 45, 1547-1553.
[Graham 2006] Graham, S.C.; Lilley, P.E.; Lee, M.; Schaeffer, P.M.; Kralicek, A.V.; Dixon, N.E.; Guss, J.M. Kinetic and crystallographic analysis of mutant Escherichia coli aminopeptidase P: insights into substrate recognition and the mechanism of catalysis (2006), Biochemistry, 45, 964-975.
[Zheng 2005] Zheng, Y.; Roberts, R.J.; Kasif, S.; Guan, C. Characterization of two new aminopeptidases in Escherichia coli (2005), J. Bacteriol., 187, 3671-3677.
[Graham 2008] Graham, S.C.; Guss, J.M. Complexes of mutants of Escherichia coli aminopeptidase P and the tripeptide substrate ValProLeu (2008), Arch. Biochem. Biophys., 469, 200-208.
[Dalal 2007] Dalal, S.; Klemba, M. Roles for two aminopeptidases in vacuolar hemoglobin catabolism in Plasmodium falciparum (2007), J. Biol. Chem., 282, 35978-35987.
[Arima 2008] Arima, J.; Uesugi, Y.; Iwabuchi, M.; Hatanaka, T. Streptomyces aminopeptidase P: biochemical characterization and insight into the roles of its N-terminal domain (2008), Protein Eng. Des. Sel., 21, 45-53.
[Li 2008] Li, X.; Lou, Z.; Li, X.; Zhou, W.; Ma, M.; Cao, Y.; Geng, Y.; Bartlam, M.; Zhang, X.C.; Rao, Z. Structure of human cytosolic X-prolyl aminopeptidase: a double Mn(II)-dependent dimeric enzyme with a novel three-domain subunit (2008), J. Biol. Chem., 283, 22858-22866.
[Masler 2008] Masler, E.P. Digestion of invertebrate neuropeptides by preparations from the free-living nematode Panagrellus redivivus (2008), J. Helminthol., 82, 279-285.
[Hatanaka 2008] Hatanaka, T.; Onaka, H.; Arima, J.; Uraji, M.; Uesugi, Y.; Usuki, H.; Nishimoto, Y.; Iwabuchi, M. pTONA5: a hyperexpression vector in Streptomycetes (2008), Protein Expr. Purif., 62, 244-248.
[Ragheb 2009] Ragheb, D.; Bompiani, K.; Dalal, S.; Klemba, M. Evidence for catalytic roles for Plasmodium falciparum aminopeptidase P in the food vacuole and cytosol (2009), J. Biol. Chem., 284, 24806-24815.
[OToole 2010] OToole, J.F.; Liu, Y.; Davis, E.E.; Westlake, C.J.; Attanasio, M.; Otto, E.A.; Seelow, D.; Nurnberg, G.; Becker, C.; Nuutinen, M.; Kaerppae, M.; Ignatius, J.; Uusimaa, J.; Pakanen, S.; Jaakkola, E.; van den Heuvel, L.P.; Fehrenbach, H.; Wiggins, R.; Goyal, M.; Zhou, W.; Wolf, M.T.; Wise, E.; Helou, J.; A, A.l. Individuals with mutations in XPNPEP3, which encodes a mitochondrial protein, develop a nephronophthisis-like nephropathy (2010), J. Clin. Invest., 120, 791-802.
[Stressler 2012] Stressler, T.; Eisele, T.; Schlayer, M.; Fischer, L. Production, active staining and gas chromatography assay analysis of recombinant aminopeptidase P from Lactococcus lactis ssp. lactis DSM 20481 (2012), AMB Express, 2, 39.
[Nandan 2014] Nandan, A.S.; Nampoothiri, K.M. Unveiling aminopeptidase P from Streptomyces lavendulae: molecular cloning, expression and biochemical characterization (2014), Enzyme Microb. Technol., 55, 7-13.
[Wu 2012] Wu, S.; Liu, S.; Sim, S.; Pedersen, L.G. Weakly antiferromagentic coupling via superexchange interaction between Mn(II)-Mn(II) atoms: A QM/MM study of the active site of human cytosolic X-propyl aminopeptidase P (2012), J. Phys. Chem. Lett., 3, 2293-2297.
[Drinkwater 2016] Drinkwater, N.; Sivaraman, K.K.; Bamert, R.S.; Rut, W.; Mohamed, K.; Vinh, N.B.; Scammells, P.J.; Drag, M.; McGowan, S. Structure and substrate fingerprint of aminopeptidase P from Plasmodium falciparum (2016), Biochem. J., 473, 3189-3204 .
[Baik 2018] Baik, A.S.; Mironov, K.S.; Arkhipov, D.V.; Piotrovskii, M.S.; Pojidaeva, E.S. Characterization of aminopeptidase P from the unicellular cyanobacterium Synechocystis sp. PCC6803 (2018), Dokl. Biochem. Biophys., 481, 190-194 .
[Singh 2019] Singh, R.; Goyal, V.D.; Kumar, A.; Sabharwal, N.S.; Makde, R.D. Crystal structures and biochemical analyses of intermediate cleavage peptidase role of dynamics in enzymatic function (2019), FEBS Lett., 593, 443-454 .
[Iyer 2015] Iyer, S.; La-Borde, P.J.; Payne, K.A.; Parsons, M.R.; Turner, A.J.; Isaac, R.E.; Acharya, K.R. Crystal structure of X-prolyl aminopeptidase from Caenorhabditis elegans A cytosolic enzyme with a di-nuclear active site (2015), FEBS open bio, 5, 292-302 .
[Giannoglou 2018] Giannoglou, M.; Alexandrakis, Z.; Stavros, P.; Katsaros, G.; Katapodis, P.; Nounesis, G.; Taoukis, P. Effect of high pressure on structural modifications and enzymatic activity of a purified X-prolyl dipeptidyl aminopeptidase from Streptococcus thermophilus (2018), Food Chem., 248, 304-311 .
[Peng 2017] Peng, C.T.; Liu, L.; Li, C.C.; He, L.H.; Li, T.; Shen, Y.L.; Gao, C.; Wang, N.Y.; Xia, Y.; Zhu, Y.B.; Song, Y.J.; Lei, Q.; Yu, L.T.; Bao, R. Structure-function relationship of aminopeptidase P from Pseudomonas aeruginosa (2017), Front. Microbiol., 8, 2385 .
[Matsushita-Morita 2017] Matsushita-Morita, M.; Tada, S.; Suzuki, S.; Hattori, R.; Kusumoto, K.I. Enzymatic characterization of a novel Xaa-Pro aminopeptidase XpmA from Aspergillus oryzae expressed in Escherichia coli (2017), J. Biosci. Bioeng., 124, 534-541 .
[Arreola 2018] Arreola, R.; Villalpando, J.L.; Puente-Rivera, J.; Morales-Montor, J.; Rudino-Pinera, E.; Alvarez-Sanchez, M.E. Trichomonas vaginalis metalloproteinase TvMP50 is a monomeric aminopeptidase P-like enzyme (2018), Mol. Biotechnol., 60, 563-575 .
[Drendel 2017] Drendel, V.; Heckelmann, B.; Chen, C.Y.; Weisser, J.; Espadas, G.; Schell, C.; Sabido, E.; Werner, M.; Jilg, C.A.; Schilling, O. Proteome profiling of clear cell renal cell carcinoma in von Hippel-Lindau patients highlights upregulation of Xaa-Pro aminopeptidase-1, an anti-proliferative and anti-migratory exoprotease (2017), Oncotarget, 8, 100066-100078 .
[Yang 2016] Yang, M.; Zheng, J.; Jia, H.; Song, M. Functional characterization of X-prolyl aminopeptidase from Toxoplasma gondii (2016), Parasitology, 143, 1443-1449 .
[Chang 2018] Chang, H.C.; Kung, C.C.; Chang, T.T.; Jao, S.C.; Hsu, Y.T.; Li, W.S. Investigation of the proton relay system operative in human cystosolic aminopeptidase P (2018), PLoS ONE, 13, e0190816 .
[Are 2018] Are, V.; Kumar, A.; Goyal, V.; Gotad, S.; Ghosh, B.; Gadre, R.; Jamdar, S.; Makde, R. Structures and activities of widely conserved small prokaryotic aminopeptidases-P clarify classification of M24B peptidases (2018), Proteins, 87, 212-225 .